(GalNAc)2(GlcA)1(LIdoA)1(S)2 (cpd21734) in ModelSEED biochemistry

KEGG G13042

Formed in:
- H2O + (GalNAc)2(GlcA)1(LIdoA)1(S)3 <=> Sulfate + (GalNAc)2(GlcA)1(LIdoA)1(S)2 (rxn39875)
Consumed in:
- H2O + (GalNAc)2(GlcA)1(LIdoA)1(S)2 <=> L-Iduronic acid + (GalNAc)2(GlcA)1(S)2 (rxn39876)